Organism: Homo sapiens

Regulation collected from pathway and interaction resources:
1. STK39 (STE20/SPS1-related proline-alanine-rich protein kinase) acts on [this gene product] [PhosphoSite, REACH, Sparser, iPTMnet; PMID 24567703, 26142773, 29092909, 30842727, 32413057]
2. WNK3 (Serine/threonine-protein kinase WNK3) inhibits [this gene product] [REACH, SIGNOR; PMID 24139641, 21613606]
3. Phosphorylation at Thr6 by STK39 [PhosphoSite, REACH; PMID 32413057]
4. Phosphorylation at Thr1032 by STK39 [PhosphoSite]

Intercellular roles and location: cell surface, extracellular, intracellular, plasma membrane, receptor, transmembrane, transporter

Target: SLC12A5
Identifier: Q9H2X9
Protein name: Solute carrier family 12 member 5